A biosynthetic gene cluster
Organism: Cylindrospermum licheniforme UTEX B 2014 (NCBI taxon 379530)
Biosynthetic class: PKS
Locus: KX682397.1
Annotation: completeness unknown, quality questionable.

Genes, in cluster order
cylA (ARU81115.1; 605 aa, + strand): AMP-dependent synthetase/ligase. predicted role: biosynthetic, additional; domain order CAL_domain
cylB (ARU81116.1; 108 aa, + strand): acyl carrier protein. predicted role: biosynthetic, additional; domain order ACP
cylC (ARU81117.1; 471 aa, + strand): halogenase
cylD (ARU81118.1; 1228 aa, + strand): PKS. predicted role: biosynthetic; domain order PKS_KS(Hybrid-KS) - PKS_AT - ACP_beta - PP-binding
cylE (ARU81119.1; 413 aa, + strand): PKS. predicted role: biosynthetic; domain order PKS_KS(Enediyne-KS)
cylF (ARU81120.1; 419 aa, + strand): HMG-CoA synthase-like enzyme. predicted role: biosynthetic; domains Chal_sti_synt_N
cylG (ARU81121.1; 254 aa, + strand): enoyl-CoA hydratase/isomerase. predicted role: biosynthetic, additional; domain order ECH
cylH (ARU81122.1; 2224 aa, + strand): PKS. predicted role: biosynthetic; domain order ECH - PKS_ER - PKS_KS(Trans-AT-KS) - PKS_AT - PKS_PP - Thioesterase
cylI (ARU81123.1; 373 aa, + strand): type III polyketide synthase. predicted role: biosynthetic; domains Chal_sti_synt_N, Chal_sti_synt_C
cylJ (ARU81124.1; 199 aa, + strand): phospholipid methyltransferase. predicted role: biosynthetic, additional
cylK (ARU81125.1; 676 aa, + strand): hemolysin-type calcium-binding region
cylL (ARU81126.1; 535 aa, + strand): choline dehydrogenase-like flavoprotein
cylM (ARU81127.1; 231 aa, + strand): aldo-keto reductase. predicted role: biosynthetic, additional
cylN (ARU81128.1; 432 aa, + strand): glycosyltransferase. predicted role: biosynthetic, additional; domains MGT
cylO (ARU81129.1; 447 aa, + strand): alcohol acetyltransferase. predicted role: biosynthetic, additional; domains Transferase
cylP (ARU81130.1; 513 aa, + strand): Rieske oxygenase

References: PMID 28671684, doi:10.1021/ja308318p, doi:10.1016/s0040-4020(01)92244-6, doi:10.1038/nchembio.2421

This cluster makes Cylindrocyclophane D, Cylindrocyclophane E, Cylindrocyclophane F (MIBiG BGC0001566).

Compounds
Cylindrocyclophane D: C40H60O8, 668.4288 Da; SMILES CCCC[C@H]1CCCC[C@H](C)[C@@H](OC(C)=O)C2=CC(O)=C(C(O)=C2)[C@@H](CCCC)CCCC[C@H](C)[C@@H](OC(C)=O)C2=CC(O)=C1C(O)=C2; structure evidence: NMR [doi:10.1021/ja308318p, doi:10.1016/s0040-4020(01)92244-6, doi:10.1038/nchembio.2421]; database ids npatlas:NPA028333, cyanometdb:CyanoMetDB_2365
Cylindrocyclophane E: C38H58O6, 610.4233 Da; SMILES CCCC[C@H]1CCCC[C@H](C)CC2=CC(O)=C(C(O)=C2)[C@@H](CCCC)CCCC[C@H](C)[C@@H](OC(C)=O)C2=CC(O)=C1C(O)=C2; structure evidence: NMR [doi:10.1021/ja308318p, doi:10.1016/s0040-4020(01)92244-6, doi:10.1038/nchembio.2421]; database ids cyanometdb:CyanoMetDB_2472, npatlas:NPA028334
Cylindrocyclophane F: also called Merocyclophane A; C36H56O4, 552.4179 Da; SMILES CCCC[C@H]1CCCC[C@H](C)CC2=CC(O)=C(C(O)=C2)[C@@H](CCCC)CCCC[C@H](C)CC2=CC(O)=C1C(O)=C2; structure evidence: NMR [doi:10.1021/ja308318p, doi:10.1016/s0040-4020(01)92244-6, doi:10.1038/nchembio.2421]; database ids npatlas:NPA028330, cyanometdb:CyanoMetDB_1040